Kinetic measurements of one enzymatic reaction
Arabidopsis thaliana: With NAD(+) or NADP(+) as acceptor (EC 1.1.1), AKR4C8 (O80944). Source: Characterization of two novel aldo-keto reductases from Arabidopsis: expression patterns, broad substrate specificity, and an open active-site structure suggest a role in toxicant metabolism following stress (PMID 19616008).
  forward direction

Reaction: NADPH + AKR4C8 <-> Enzyme-ligand complex (SABIO-RK)